Reaction: O2 + 2-Oxoglutarate + Pentanesulfonic acid <-> CO2 + Succinate + Sulfite + Pentanal (SABIO-RK)
MetaNetX Reaction: MNXR132783

Escherichia coli: taurine dioxygenase (EC 1.14.11.17), tauD (P37610). Source: Steady-State and Transient Kinetic Analyses of Taurine/alpha-Ketoglutarate Dioxygenase: Effects of Oxygen Concentration, Altenative Sulfonates, and Active-Site Variants on the Fe(IV)-oxo Intermediate (PMID 15751960).
  2-Oxoglutarate + O2 + Pentanesulfonic acid => Succinate + CO2 + Pentanal + Sulfite; rate law Michaelis-Menten; pH 6.9, 30 °C; kcat 2.1 ± 0.6 s^-1, Km(Pentanesulfonic acid) 0.0017 ± 0.0003 M, concentration(2-Oxoglutarate) 0.002 M, kinact 0.0038 ± 0.0018 s^-1, concentration(unknown compound) 0.00055 M
  O2 + 2-Oxoglutarate + Pentanesulfonic acid => CO2 + Sulfite + Pentanal + Succinate
  Pentanesulfonic acid + O2 + 2-Oxoglutarate => Pentanal + Succinate + CO2 + Sulfite
  O2 + 2-Oxoglutarate + Pentanesulfonic acid => Sulfite + Succinate + Pentanal + CO2; rate law Michaelis-Menten; pH 8, 30 °C; kinact 0.0042 ± 0.0017 s^-1, concentration(2-Oxoglutarate) 0.002 M, concentration(unknown compound) 0.00055 M, kcat 3.5 s^-1, Km(Pentanesulfonic acid) 0.0026 ± 0.0005 M
  Pentanesulfonic acid + O2 + 2-Oxoglutarate => Pentanal + Sulfite + CO2 + Succinate
  Pentanesulfonic acid + O2 + 2-Oxoglutarate => Pentanal + CO2 + Succinate + Sulfite